Pathway figure: Melatonin Promotes In Vitro Maturation of Vitrified-Warmed Mouse Germinal Vesicle Oocytes, Potentially by Reducing Oxidative Stress through the Nrf2 Pathway
Paper: Melatonin Promotes In Vitro Maturation of Vitrified-Warmed Mouse Germinal Vesicle Oocytes, Potentially by Reducing Oxidative Stress through the Nrf2 Pathway. Shichao Guo, et al. Animals (Basel). 2021 Aug;11(8):2324. PMC8388487, F11
Candidate Mus musculus genes, from OCR of the figure and alias matching: Mt2, Mt1, Gclm

Caption: A schematic illustration of the cross talk between the Nrf2 signaling pathway activated by melatonin in vitrified-warmed mouse GV oocytes during in vitro maturation. MT1/MT2: melatonin receptors. Nrf2, GCLM, HO-1, SOD: antioxidant protein. GSH: glutathione. ROS: reactive oxygen species.
